CFL2 (cofilin 2 (muscle))
Signalling relations curated in SPIKE. Organism: Homo sapiens.

- Upstream: MIR21 inhibits (-) CFL2. Western blot [Frankel 2008, PMID 17991735]
- Upstream: LIMK1 activates (+) CFL2 by phosphorylation [Friede 1994, PMID 8079118]
- Downstream: CFL2 inhibits (-) Actin by physical interaction, acting on ACTC1 [Kudryashov 2006, PMID 16530787] [Zhao 2008, PMID 18957424]
- Downstream: CFL2 activates (+) Actin by physical interaction, acting on ACTC1 [Kudryashov 2006, PMID 16530787] [Zhao 2008, PMID 18957424]
- Interacts with: MAP3K3 (Y2H) [PMID 14743216, 17145710]; ACTG1 (IP) [PMID 16189514]; ACTB (IP) [PMID 16189514]; GRB2 (Y2H) [PMID 17145710]